sodium arsenite (part 24 of 66)
Homo sapiens, Comparative Toxicogenomics Database, MeSH C017947

- [sodium arsenite results in increased abundance of Arsenic] which results in decreased expression of GUSB mRNA (PMID 39836092)
- [[sodium arsenite results in increased abundance of Arsenic] co-treated with [manganese chloride results in increased abundance of Manganese]] results in decreased expression of GUSBP2 mRNA (PMID 39836092)
- [[sodium arsenite results in increased abundance of Arsenic] co-treated with [manganese chloride results in increased abundance of Manganese]] results in decreased expression of GXYLT2 mRNA (PMID 39836092)
- [sodium arsenite results in increased abundance of Arsenic] which results in decreased expression of GXYLT2 mRNA (PMID 39836092)
- [[sodium arsenite results in increased abundance of Arsenic] co-treated with [manganese chloride results in increased abundance of Manganese]] results in decreased expression of GYG2 mRNA (PMID 39836092)
- [sodium arsenite results in increased abundance of Arsenic] which results in decreased expression of GYG2 mRNA (PMID 39836092)
- [sodium arsenite results in increased abundance of Arsenic] which results in decreased expression of GYPC mRNA (PMID 39836092)
- [[sodium arsenite results in increased abundance of Arsenic] co-treated with [manganese chloride results in increased abundance of Manganese]] results in increased expression of GYS1 mRNA (PMID 39836092)
- [sodium arsenite results in increased abundance of Arsenic] which results in increased expression of GYS1 mRNA (PMID 39836092)
- [[sodium arsenite results in increased abundance of Arsenic] co-treated with [manganese chloride results in increased abundance of Manganese]] results in decreased expression of GZMB mRNA (PMID 39836092)
- sodium arsenite results in increased expression of and affects the splicing of GZMH mRNA (PMID 25879800)
- [[sodium arsenite results in increased abundance of Arsenic] co-treated with [manganese chloride results in increased abundance of Manganese]] results in decreased expression of H1-0 mRNA (PMID 39836092)
- [sodium arsenite results in increased abundance of Arsenic] which results in decreased expression of H1-0 mRNA (PMID 39836092)
- [sodium arsenite results in increased abundance of Arsenic] which results in decreased expression of H1-10 mRNA (PMID 39836092)
- [sodium arsenite results in increased abundance of Arsenic] which results in decreased expression of H1-3 mRNA (PMID 39836092)
- [sodium arsenite co-treated with Tretinoin] results in increased expression of H1-4 protein (PMID 39571964)
- [[sodium arsenite results in increased abundance of Arsenic] co-treated with [manganese chloride results in increased abundance of Manganese]] results in decreased expression of H1-6 mRNA (PMID 39836092)
- [sodium arsenite results in increased abundance of Arsenic] which results in decreased expression of H1-6 mRNA (PMID 39836092)
- [[sodium arsenite results in increased abundance of Arsenic] co-treated with [manganese chloride results in increased abundance of Manganese]] results in decreased expression of H2AC12 mRNA (PMID 39836092)
- [sodium arsenite results in increased abundance of Arsenic] which results in decreased expression of H2AC12 mRNA (PMID 39836092)
- [sodium arsenite results in increased abundance of Arsenic] which results in decreased expression of H2AC25 mRNA (PMID 39836092)
- [[sodium arsenite results in increased abundance of Arsenic] co-treated with [manganese chloride results in increased abundance of Manganese]] results in decreased expression of H2AC4 mRNA (PMID 39836092)
- [sodium arsenite results in increased abundance of Arsenic] which results in decreased expression of H2AC4 mRNA (PMID 39836092)
- [sodium arsenite co-treated with Cadmium Chloride co-treated with chromic oxide co-treated with chromous chloride co-treated with lead acetate] results in increased expression of H2AC6 mRNA (PMID 12634122)
- bafilomycin A1 promotes the reaction [sodium arsenite results in increased expression of H2AX protein] (PMID 38678786)
- [sodium arsenite results in increased abundance of Arsenic] which results in decreased expression of H2AZ2 mRNA (PMID 39836092)
- sodium arsenite promotes the reaction [H3-3A protein binds to H2BC11 protein] (PMID 37734572)
- [[sodium arsenite results in increased abundance of Arsenic] co-treated with [manganese chloride results in increased abundance of Manganese]] results in decreased expression of H2BC17 mRNA (PMID 39836092)
- [sodium arsenite results in increased abundance of Arsenic] which results in decreased expression of H2BC17 mRNA (PMID 39836092)
- [sodium arsenite results in increased abundance of Arsenic] which results in increased expression of H2BC17 mRNA (PMID 39836092)
- H3-3A protein mutant form results in decreased susceptibility to sodium arsenite (PMID 22354777)
- MCM2 protein inhibits the reaction [sodium arsenite inhibits the reaction [H3-3A protein binds to MT1F promoter]] (PMID 37734572)
- MCM2 protein inhibits the reaction [sodium arsenite inhibits the reaction [H3-3A protein binds to NR4A1 promoter]] (PMID 37734572)
- sodium arsenite inhibits the reaction [H3-3A protein binds to KRT15 protein] (PMID 37734572)
- sodium arsenite inhibits the reaction [H3-3A protein binds to MCM2 protein] (PMID 37734572)
- sodium arsenite inhibits the reaction [H3-3A protein binds to MCM4 protein] (PMID 37734572)
- sodium arsenite inhibits the reaction [H3-3A protein binds to UBR7 protein] (PMID 37734572)
- sodium arsenite promotes the reaction [H3-3A protein binds to HNRNPA1 protein] (PMID 37734572)
- sodium arsenite promotes the reaction [H3-3A protein binds to HNRNPA3 protein] (PMID 37734572)
- sodium arsenite promotes the reaction [H3-3A protein binds to HNRNPC protein] (PMID 37734572)
- sodium arsenite promotes the reaction [H3-3A protein binds to HSPD1 protein] (PMID 37734572)
- sodium arsenite promotes the reaction [H3-3A protein binds to IMPDH2 protein] (PMID 37734572)
- sodium arsenite promotes the reaction [H3-3A protein binds to LARP4B protein] (PMID 37734572)
- sodium arsenite promotes the reaction [H3-3A protein binds to MTDH protein] (PMID 37734572)
- sodium arsenite promotes the reaction [H3-3A protein binds to NFX1 protein] (PMID 37734572)
- sodium arsenite promotes the reaction [H3-3A protein binds to NPM1 protein] (PMID 37734572)
- sodium arsenite promotes the reaction [H3-3A protein binds to ORC6 protein] (PMID 37734572)
- sodium arsenite promotes the reaction [H3-3A protein binds to RBM26 protein] (PMID 37734572)
- sodium arsenite promotes the reaction [H3-3A protein binds to RPS6 protein] (PMID 37734572)
- sodium arsenite promotes the reaction [H3-3A protein binds to RPS8 protein] (PMID 37734572)
- sodium arsenite promotes the reaction [H3-3A protein binds to SMTN protein] (PMID 37734572)
- sodium arsenite promotes the reaction [H3-3A protein binds to SRI protein] (PMID 37734572)
- sodium arsenite promotes the reaction [H3-3A protein binds to XRCC5 protein] (PMID 37734572)
- sodium arsenite promotes the reaction [H3-3A protein binds to ZYX protein] (PMID 37734572)
- [sodium arsenite affects the acetylation of H3-4 protein] which affects the methylation of H4C6 promoter (PMID 18448484)
- [sodium arsenite affects the acetylation of H3-4 protein] which affects the methylation of IFITM2 promoter (PMID 18448484)
- [sodium arsenite affects the acetylation of H3-4 protein] which affects the methylation of IL11RA promoter (PMID 18448484)
- [sodium arsenite affects the acetylation of H3-4 protein] which affects the methylation of ISG15 promoter (PMID 18448484)
- [sodium arsenite affects the acetylation of H3-4 protein] which affects the methylation of KCNK10 promoter (PMID 18448484)
- [sodium arsenite affects the acetylation of H3-4 protein] which affects the methylation of KLRF1 promoter (PMID 18448484)
- [sodium arsenite affects the acetylation of H3-4 protein] which affects the methylation of KRT7 promoter (PMID 18448484)
- [sodium arsenite affects the acetylation of H3-4 protein] which affects the methylation of LHPP promoter (PMID 18448484)
- [sodium arsenite affects the acetylation of H3-4 protein] which affects the methylation of NEFL promoter (PMID 18448484)
- [sodium arsenite affects the acetylation of H3-4 protein] which affects the methylation of OSCAR promoter (PMID 18448484)
- [sodium arsenite affects the acetylation of H3-4 protein] which affects the methylation of PCDHGB2 promoter (PMID 18448484)
- [sodium arsenite affects the acetylation of H3-4 protein] which affects the methylation of PKD2L2 promoter (PMID 18448484)
- [sodium arsenite affects the acetylation of H3-4 protein] which affects the methylation of PRTFDC1 promoter (PMID 18448484)
- [sodium arsenite affects the acetylation of H3-4 protein] which affects the methylation of PSMB9 promoter (PMID 18448484)
- [sodium arsenite affects the acetylation of H3-4 protein] which affects the methylation of RAPGEF5 promoter (PMID 18448484)
- [sodium arsenite affects the acetylation of H3-4 protein] which affects the methylation of RNF32 promoter (PMID 18448484)
- [sodium arsenite affects the acetylation of H3-4 protein] which affects the methylation of RSAD2 promoter (PMID 18448484)
- [sodium arsenite affects the acetylation of H3-4 protein] which affects the methylation of SLC52A3 promoter (PMID 18448484)
- [sodium arsenite affects the acetylation of H3-4 protein] which affects the methylation of SPARC promoter (PMID 18448484)
- [sodium arsenite affects the acetylation of H3-4 protein] which affects the methylation of STARD10 promoter (PMID 18448484)
- [sodium arsenite affects the acetylation of H3-4 protein] which affects the methylation of SYT5 promoter (PMID 18448484)
- [sodium arsenite affects the acetylation of H3-4 protein] which affects the methylation of TGFB1 promoter (PMID 18448484)
- [sodium arsenite affects the acetylation of H3-4 protein] which affects the methylation of THEM4 promoter (PMID 18448484)
- [sodium arsenite affects the acetylation of H3-4 protein] which affects the methylation of TRPM4 promoter (PMID 18448484)
- [sodium arsenite affects the acetylation of H3-4 protein] which affects the methylation of TSPAN7 promoter (PMID 18448484)
- [sodium arsenite affects the acetylation of H3-4 protein] which affects the methylation of TSSC4 promoter (PMID 18448484)
- [sodium arsenite affects the acetylation of H3-4 protein] which affects the methylation of WBP1L promoter (PMID 18448484)
- [sodium arsenite affects the acetylation of H3-4 protein] which affects the methylation of ZSCAN12 promoter (PMID 18448484)
- sodium arsenite results in increased phosphorylation of and results in increased acetylation of H3-4 protein (PMID 12547826)
- [[sodium arsenite results in increased abundance of Arsenic] co-treated with [manganese chloride results in increased abundance of Manganese]] results in increased expression of H3-5 mRNA (PMID 39836092)
- [sodium arsenite results in increased abundance of Arsenic] which results in increased expression of H3-5 mRNA (PMID 39836092)
- [sodium arsenite results in increased abundance of Arsenic] which results in increased expression of H3C14 mRNA (PMID 39836092)
- [sodium arsenite results in increased abundance of Arsenic] which results in decreased expression of H3C15 mRNA (PMID 39836092)
- [sodium arsenite results in increased abundance of Arsenic] which results in increased expression of H3C4 mRNA (PMID 39836092)
- [[sodium arsenite results in increased abundance of Arsenic] co-treated with [manganese chloride results in increased abundance of Manganese]] results in increased expression of H3C8 mRNA (PMID 39836092)
- [[sodium arsenite results in increased abundance of Arsenic] co-treated with [manganese chloride results in increased abundance of Manganese]] results in decreased expression of H4C1 mRNA (PMID 39836092)
- [sodium arsenite results in increased abundance of Arsenic] which results in decreased expression of H4C1 mRNA (PMID 39836092)
- [[sodium arsenite results in increased abundance of Arsenic] co-treated with [manganese chloride results in increased abundance of Manganese]] results in decreased expression of H6PD mRNA (PMID 39836092)
- [sodium arsenite results in increased abundance of Arsenic] which results in decreased expression of H6PD mRNA (PMID 39836092)
- [sodium arsenite results in increased abundance of Arsenic] which results in decreased expression of HADHB mRNA (PMID 39836092)
- [[sodium arsenite results in increased abundance of Arsenic] co-treated with [manganese chloride results in increased abundance of Manganese]] results in increased expression of HAP1 mRNA (PMID 39836092)
- epigallocatechin gallate inhibits the reaction [sodium arsenite results in increased expression of HAT1 mRNA] (PMID 38146662)
- Estradiol inhibits the reaction [sodium arsenite results in increased expression of HAT1 mRNA] (PMID 22952798)
- sodium arsenite inhibits the reaction [Estradiol results in increased expression of HAT1 mRNA] (PMID 22952798)
- HAX1 protein affects the susceptibility to sodium arsenite (PMID 23164465)
- [HAX1 protein affects the susceptibility to sodium arsenite] which affects the expression of POLB mRNA (PMID 23164465)
- [sodium arsenite co-treated with Tretinoin] results in decreased expression of HBB protein (PMID 39571964)
- [[sodium arsenite results in increased abundance of Arsenic] co-treated with [manganese chloride results in increased abundance of Manganese]] results in increased expression of HBEGF mRNA (PMID 39836092)
- [sodium arsenite results in increased abundance of Arsenic] which results in increased expression of HBEGF mRNA (PMID 39836092)
- [sodium arsenite results in increased abundance of arsenite] promotes the reaction [HBEGF protein results in increased phosphorylation of MAPK1 protein] (PMID 31616959)
- [sodium arsenite results in increased abundance of arsenite] promotes the reaction [HBEGF protein results in increased phosphorylation of MAPK3 protein] (PMID 31616959)
- [[sodium arsenite results in increased abundance of Arsenic] co-treated with [manganese chloride results in increased abundance of Manganese]] results in decreased expression of HBP1 mRNA (PMID 39836092)
- [sodium arsenite co-treated with Cadmium Chloride co-treated with chromic oxide co-treated with chromous chloride co-treated with lead acetate] results in decreased expression of HCK mRNA (PMID 12634122)
- [[sodium arsenite results in increased abundance of Arsenic] co-treated with [manganese chloride results in increased abundance of Manganese]] results in increased expression of HCN2 mRNA (PMID 39836092)
- [sodium arsenite results in increased abundance of Arsenic] which results in increased expression of HCN2 mRNA (PMID 39836092)
- epigallocatechin gallate inhibits the reaction [sodium arsenite affects the expression of HDAC1 protein] (PMID 38146662)
- epigallocatechin gallate inhibits the reaction [sodium arsenite results in increased expression of HDAC1 mRNA] (PMID 38146662)
- Estradiol inhibits the reaction [sodium arsenite results in increased expression of HDAC1 mRNA] (PMID 22952798)
- sodium arsenite inhibits the reaction [Estradiol results in increased expression of HDAC1 mRNA] (PMID 22952798)
- Estradiol inhibits the reaction [sodium arsenite results in increased expression of HDAC2 mRNA] (PMID 22952798)
- Estradiol inhibits the reaction [sodium arsenite results in increased expression of HDAC3 mRNA] (PMID 22952798)
- HDAC6 protein affects the susceptibility to sodium arsenite (PMID 22367689)
- [[sodium arsenite results in increased abundance of Arsenic] co-treated with [manganese chloride results in increased abundance of Manganese]] results in decreased expression of HDAC6 mRNA (PMID 39836092)
- [sodium arsenite results in increased abundance of Arsenic] which results in decreased expression of HDAC6 mRNA (PMID 39836092)
- sodium arsenite promotes the reaction [Estradiol results in decreased expression of HDAC7 mRNA] (PMID 22952798)
- [sodium arsenite results in increased abundance of Arsenic] which results in increased expression of HDDC2 mRNA (PMID 39836092)
- HDLBP protein affects the reaction [sodium arsenite affects the localization of TSC2 protein] (PMID 33888601)
- sodium arsenite inhibits the reaction [HDLBP protein binds to Ribonucleotides] (PMID 30528433)
- sodium arsenite promotes the reaction [HDLBP protein binds to Ribonucleotides] (PMID 30528433)
- sodium arsenite results in decreased expression of and results in increased activity of HDLBP protein (PMID 30528433)
- [[sodium arsenite results in increased abundance of Arsenic] co-treated with [manganese chloride results in increased abundance of Manganese]] results in decreased expression of HEATR6 mRNA (PMID 39836092)
- [sodium arsenite results in increased abundance of Arsenic] which results in decreased expression of HEATR6 mRNA (PMID 39836092)
- Acetylcysteine inhibits the reaction [sodium arsenite results in decreased expression of HECTD4 mRNA] (PMID 31004932)
- [[sodium arsenite results in increased abundance of Arsenic] co-treated with [manganese chloride results in increased abundance of Manganese]] results in decreased expression of HECW2 mRNA (PMID 39836092)
- [sodium arsenite results in increased abundance of Arsenic] which results in decreased expression of HECW2 mRNA (PMID 39836092)
- [[sodium arsenite results in increased abundance of Arsenic] co-treated with [manganese chloride results in increased abundance of Manganese]] results in decreased expression of HEG1 mRNA (PMID 39836092)
- [sodium arsenite results in increased abundance of Arsenic] which results in decreased expression of HEG1 mRNA (PMID 39836092)
- [[sodium arsenite results in increased abundance of Arsenic] co-treated with [manganese chloride results in increased abundance of Manganese]] results in decreased expression of HELLS mRNA (PMID 39836092)
- [[sodium arsenite results in increased abundance of Arsenic] co-treated with [manganese chloride results in increased abundance of Manganese]] results in decreased expression of HERC2 mRNA (PMID 39836092)
- [sodium arsenite results in increased abundance of Arsenic] which results in decreased expression of HERC2 mRNA (PMID 39836092)
- [sodium arsenite results in increased abundance of Arsenic] which results in decreased expression of HERC2P2 mRNA (PMID 39836092)
- [[sodium arsenite results in increased abundance of Arsenic] co-treated with [manganese chloride results in increased abundance of Manganese]] results in increased expression of HERC3 mRNA (PMID 39836092)
- [sodium arsenite results in increased abundance of Arsenic] which results in increased expression of HERC3 mRNA (PMID 39836092)
- [[sodium arsenite results in increased abundance of Arsenic] co-treated with [manganese chloride results in increased abundance of Manganese]] results in decreased expression of HES1 mRNA (PMID 39836092)
- [sodium arsenite results in increased abundance of Arsenic] which results in decreased expression of HES6 mRNA (PMID 39836092)
- [[sodium arsenite results in increased abundance of Arsenic] co-treated with [manganese chloride results in increased abundance of Manganese]] results in decreased expression of HEXA mRNA (PMID 39836092)
- [sodium arsenite results in increased abundance of Arsenic] which results in decreased expression of HEXA mRNA (PMID 39836092)
- [sodium arsenite results in increased abundance of Arsenic] which results in increased expression of HEXB mRNA (PMID 39836092)
- [[sodium arsenite results in increased abundance of Arsenic] co-treated with [manganese chloride results in increased abundance of Manganese]] results in decreased expression of HEXIM1 mRNA (PMID 39836092)
- Pertussis Toxin inhibits the reaction [sodium arsenite results in increased expression of HGF mRNA] (PMID 19349368)
- S1PR1 protein affects the reaction [sodium arsenite results in increased expression of HGF mRNA] (PMID 19349368)
- [[sodium arsenite results in increased abundance of Arsenic] co-treated with [manganese chloride results in increased abundance of Manganese]] results in decreased expression of HGSNAT mRNA (PMID 39836092)
- [sodium arsenite results in increased abundance of Arsenic] which results in increased expression of HHAT mRNA (PMID 39836092)
- [[sodium arsenite results in increased abundance of Arsenic] co-treated with [manganese chloride results in increased abundance of Manganese]] results in increased expression of HHEX mRNA (PMID 39836092)
- [sodium arsenite results in increased abundance of Arsenic] which results in increased expression of HHEX mRNA (PMID 39836092)
- [[sodium arsenite results in increased abundance of Arsenic] co-treated with [manganese chloride results in increased abundance of Manganese]] results in decreased expression of HHIP mRNA (PMID 39836092)
- [sodium arsenite results in increased abundance of Arsenic] which results in decreased expression of HHIP mRNA (PMID 39836092)
- [[sodium arsenite results in increased abundance of Arsenic] co-treated with [manganese chloride results in increased abundance of Manganese]] results in decreased expression of HIBADH mRNA (PMID 39836092)
- [sodium arsenite results in increased abundance of Arsenic] which results in decreased expression of HIBADH mRNA (PMID 39836092)
- 2-(4-morpholinyl)-8-phenyl-4H-1-benzopyran-4-one inhibits the reaction [sodium arsenite results in increased expression of HIF1A protein] (PMID 23968725)
- 4-(4-fluorophenyl)-2-(4-hydroxyphenyl)-5-(4-pyridyl)imidazole inhibits the reaction [sodium arsenite results in increased expression of HIF1A protein] (PMID 12482858)
- Acetylcysteine inhibits the reaction [[Cadmium Chloride co-treated with sodium arsenite] results in increased expression of HIF1A mRNA] (PMID 29408318)
- Acetylcysteine inhibits the reaction [sodium arsenite results in increased expression of HIF1A protein] (PMID 11641398)
- AKT activator SC79 inhibits the reaction [Lapatinib inhibits the reaction [sodium arsenite results in increased expression of HIF1A protein]] (PMID 32890875)
- Ascorbic Acid inhibits the reaction [sodium arsenite results in decreased hydroxylation of HIF1A protein] (PMID 19074761)
- Ascorbic Acid inhibits the reaction [sodium arsenite results in increased expression of HIF1A protein] (PMID 24188932)
- Ascorbic Acid inhibits the reaction [sodium arsenite results in increased stability of HIF1A protein] (PMID 19074761, 24188932)
- benzyloxycarbonylleucyl-leucyl-leucine aldehyde inhibits the reaction [MALAT1 mRNA affects the reaction [sodium arsenite results in increased expression of HIF1A protein]] (PMID 27287256)
- Buthionine Sulfoximine promotes the reaction [sodium arsenite results in increased expression of HIF1A protein] (PMID 11641398)
- [Cadmium Chloride co-treated with sodium arsenite] results in increased expression of HIF1A mRNA (PMID 29408318)
- Cycloheximide inhibits the reaction [sodium arsenite results in increased expression of HIF1A protein] (PMID 11641398, 27286880)
- Cycloheximide inhibits the reaction [sodium arsenite results in increased stability of HIF1A protein] (PMID 24188932)
- Cycloheximide promotes the reaction [sodium arsenite inhibits the reaction [Oxygen deficiency results in increased expression of HIF1A protein]] (PMID 27286880)
- ferrous chloride inhibits the reaction [sodium arsenite results in decreased hydroxylation of HIF1A protein] (PMID 24188932)
- ferrous chloride inhibits the reaction [sodium arsenite results in increased expression of HIF1A protein] (PMID 24188932)
- Glutathione inhibits the reaction [sodium arsenite results in increased expression of HIF1A protein] (PMID 11641398)
- HIF1A affects the reaction [sodium arsenite results in increased expression of SELE protein] (PMID 28973481)
- HIF1A affects the reaction [sodium arsenite results in increased secretion of ICAM1 protein] (PMID 28973481)
- HIF1A protein affects the reaction [sodium arsenite results in decreased phosphorylation of TP53 protein] (PMID 27287256)
- HIF1A protein affects the reaction [sodium arsenite results in increased expression of and affects the localization of SLC2A4 protein] (PMID 27287256)
- HIF1A protein affects the reaction [sodium arsenite results in increased expression of HK2 protein] (PMID 27287256)
- HIF1A protein affects the reaction [sodium arsenite results in increased phosphorylation of RELA protein] (PMID 27287256)
- HIF1A protein inhibits the reaction [MALAT1 mRNA affects the reaction [sodium arsenite results in increased expression of HK2 protein]] (PMID 27287256)
- HIF1A protein inhibits the reaction [MALAT1 mRNA affects the reaction [sodium arsenite results in increased expression of SLC2A4 protein]] (PMID 27287256)
- HIF1A protein promotes the reaction [sodium arsenite results in increased expression of HMOX1 protein] (PMID 27286880)
- HIF1A protein results in increased susceptibility to sodium arsenite (PMID 27286880)
- Lapatinib inhibits the reaction [sodium arsenite results in increased expression of HIF1A protein] (PMID 32890875)
- MALAT1 mRNA affects the reaction [sodium arsenite inhibits the reaction [HIF1A protein binds to VHL protein]] (PMID 27287256)
- MALAT1 mRNA affects the reaction [sodium arsenite results in decreased ubiquitination of HIF1A protein] (PMID 27287256)
- MALAT1 mRNA affects the reaction [sodium arsenite results in increased expression of HIF1A protein] (PMID 27287256)
- Mn(III) 5,10,15,20-tetrakis(N-methylpyridinium-2-yl)porphyrin inhibits the reaction [sodium arsenite results in increased expression of HIF1A protein] (PMID 24188932)
- Mn(III) 5,10,15,20-tetrakis(N-methylpyridinium-2-yl)porphyrin inhibits the reaction [sodium arsenite results in increased stability of HIF1A protein] (PMID 24188932)
- NFE2L2 protein inhibits the reaction [sodium arsenite inhibits the reaction [Oxygen deficiency results in increased expression of HIF1A protein]] (PMID 27286880)
- NFE2L2 protein promotes the reaction [sodium arsenite inhibits the reaction [Oxygen deficiency results in increased expression of HIF1A protein]] (PMID 27286880)
- NFE2L2 protein promotes the reaction [sodium arsenite results in increased expression of HIF1A protein] (PMID 27286880)
- NOX4 protein promotes the reaction [sodium arsenite inhibits the reaction [Oxygen deficiency results in increased expression of and results in increased activity of HIF1A protein]] (PMID 27286880)
- NOX4 protein promotes the reaction [sodium arsenite results in increased expression of and results in increased activity of HIF1A protein] (PMID 27286880)
- [Oxygen deficiency co-treated with sodium arsenite] results in decreased expression of HIF1A mRNA (PMID 27286880)
- [Oxygen deficiency co-treated with sodium arsenite] results in increased stability of HIF1A protein (PMID 27286880)
- Oxygen deficiency inhibits the reaction [Sirolimus inhibits the reaction [sodium arsenite results in increased expression of HIF1A protein]] (PMID 27286880)
- Oxygen deficiency inhibits the reaction [sodium arsenite results in increased expression of HIF1A mRNA] (PMID 27286880)
- Oxygen deficiency promotes the reaction [sodium arsenite results in increased expression of and results in increased stability of HIF1A protein] (PMID 27286880)
- PRKAA1 protein affects the reaction [sodium arsenite results in increased expression of HIF1A protein] (PMID 16678800)
- SB 203580 inhibits the reaction [Lapatinib inhibits the reaction [sodium arsenite results in increased expression of HIF1A protein]] (PMID 32890875)
- SB 203580 inhibits the reaction [sodium arsenite results in increased expression of HIF1A protein] (PMID 12482858)
- [SDHA protein affects the susceptibility to sodium arsenite] which affects the expression of HIF1A mRNA (PMID 38977090)
- Sirolimus inhibits the reaction [sodium arsenite results in increased expression of HIF1A protein] (PMID 27286880)
- sodium arsenite inhibits the reaction [Cycloheximide inhibits the reaction [Oxygen deficiency results in increased expression of HIF1A protein]] (PMID 27286880)
- sodium arsenite inhibits the reaction [HIF1A protein binds to VHL protein] (PMID 27287256)
- sodium arsenite inhibits the reaction [Oxygen deficiency results in increased expression of and results in increased activity of HIF1A protein] (PMID 27286880)
- sodium arsenite promotes the reaction [XBP1 protein binds to HIF1A protein] (PMID 28973481)
- sodium arsenite results in increased expression of and affects the localization of HIF1A protein (PMID 12482858)
- sodium arsenite results in increased expression of and results in decreased degradation of HIF1A protein (PMID 11641398)
- sodium arsenite results in increased expression of and results in increased activity of HIF1A protein (PMID 28973481)
- sodium arsenite results in increased expression of and results in increased stability of and results in increased activity of HIF1A protein (PMID 27286880)
- U 0126 inhibits the reaction [sodium arsenite results in increased expression of HIF1A protein] (PMID 23968725)
- Wortmannin inhibits the reaction [sodium arsenite results in increased expression of HIF1A protein] (PMID 23968725)
- WZB117 inhibits the reaction [sodium arsenite results in increased expression of HIF1A protein] (PMID 38977090)
- XBP1 affects the reaction [sodium arsenite results in increased expression of HIF1A protein] (PMID 28973481)
- [sodium arsenite results in increased abundance of Arsenic] which results in increased expression of HIKESHI mRNA (PMID 39836092)
- [sodium arsenite results in increased abundance of Arsenic] which results in increased expression of HINT1 mRNA (PMID 39836092)
- [[sodium arsenite results in increased abundance of Arsenic] co-treated with [manganese chloride results in increased abundance of Manganese]] results in decreased expression of HIP1 mRNA (PMID 39836092)
- [[sodium arsenite results in increased abundance of Arsenic] co-treated with [manganese chloride results in increased abundance of Manganese]] results in decreased expression of HIPK1 mRNA (PMID 39836092)
- sodium arsenite results in increased stability of and affects the localization of HIPK1 protein (PMID 27884605)
